The Omega 3 pathway
Human adaptation to extreme environmental conditions. Melissa Ilardo, et al. Curr Opin Genet Dev. ;53:77-82. PMC7193766, F2

(a) The Omega 3 pathway. Arrows represent synthesis steps. Molecule colors indicate the dietary source of a given fatty acid: Green is plant based, blue is from marine sources, and grey are intermediates. When indicated, members of the fatty acid desaturase (FADS) family play a role in synthesis steps. (b) In response to cold temperatures, transient receptor protein (TRP) cation channels, including TRPM8, are activated in dorsal root ganglia (DRG) sensory neurons that innervate the skin.

Text mining of the figure suggests these Mus musculus genes: Fads2, Fads1, Dpa
